MNXR147678: testosterone,NADPH---hemoprotein reductase:oxygen oxidoreductase (19-hydroxylating)

Reaction: 19-hydroxytestosterone + [Oxidized NADPH---hemoprotein reductase] + H2O = testosterone + [Reduced NADPH---hemoprotein reductase] + O2
Not balanced or not checked.
EC numbers: 1.14.14.14 (aromatase)

The same reaction in each source database:
- KEGG R02501 (testosterone,NADPH---hemoprotein reductase:oxygen oxidoreductase (19-hydroxylating)): Testosterone + [Reduced NADPH---hemoprotein reductase] + Oxygen <=> 19-Hydroxytestosterone + [Oxidized NADPH---hemoprotein reductase] + H2O
